BL0610 regulon
Bifidobacterium longum NCC2705, RegPrecise 3

Biological process: Carbohydrate metabolism
Regulator family: LacI
Regulator locus tag: BL0610
Regulog: BL0610 - Bifidobacteriaceae
Regulator type: Transcription factor
Size: 2 genes in 2 operons
Method: comparative genomics reconstruction; positions are relative to the first gene's start codon

Regulated operons:
Operon BL0610
  Site: GATTCTTATCGATAAGGTTC at -33 (score 7.1)
  BL0610: Transcriptional regulator, LacI family
Operon BL0611
  Site: GAACCTTATCGATAAGAATC at -48 (score 7.1)
  BL0611: hypothetical protein
